Drug: Ranolazine hydrochloride (USAN)
KEGG drug D05701

[Properties]
Formula: C24H33N3O4. 2HCl
Exact mass: 499.2005
Mol weight: 500.45

[Efficacy]
Vasodilator

[Metabolism]
Enzyme: CYP3A
Transporter: ABCB1

[Interactions]
CYP inhibition: CYP2D6

[Class]
Metabolizing enzyme substrate
DG01633  CYP3A/CYP3A4 substrate
Metabolizing enzyme inhibitor
DG01645  CYP2D6 inhibitor
Transporter substrate
DG01665  ABCB1 substrate

[Classification]
Anatomical Therapeutic Chemical (ATC) classification > C CARDIOVASCULAR SYSTEM > C01 CARDIAC THERAPY > C01E OTHER CARDIAC PREPARATIONS > C01EB Other cardiac preparations > C01EB18 Ranolazine
Drug groups > Metabolizing enzyme substrate > DG01633  CYP3A/CYP3A4 substrate > DG00247  Ranolazine
Drug groups > Metabolizing enzyme inhibitor > DG01645  CYP2D6 inhibitor > DG00247  Ranolazine
Drug groups > Transporter substrate > DG01665  ABCB1 substrate > DG00247  Ranolazine
Drug metabolizing enzymes and transporters [br08309.html] > Drug metabolizing enzymes
Drug metabolizing enzymes and transporters [br08309.html] > Drug transporters

[Comment]
ATC code: C01EB18
Chemical structure group: DG00247
Product (DG00247): D05700<US>

[Cross-references]
CAS: 95635-56-6
PubChem: 47207362
LigandBox: D05701
